Organism: Sinorhizobium fredii (strain NBRC 101917 / NGR234)

Sub-pathway: 5-amino-1-(5-phospho-D-ribosyl)imidazole from N(2)-formyl-N(1)-(5-phospho-D-ribosyl)glycinamide
Step 1 of 2: Phosphoribosylformylglycinamidine synthase subunit PurL, gene purL (NGR_c16260), UniProt C3MD72, EC 6.3.5.3
  N(2)-formyl-N(1)-(5-phospho-beta-D-ribosyl)glycinamide + L-glutamine + ATP + H2O = 2-formamido-N(1)-(5-O-phospho-beta-D-ribosyl)acetamidine + L-glutamate + ADP + phosphate + H(+) [RHEA:17129]
  Location: Cytoplasm
  Function: Part of the phosphoribosylformylglycinamidine synthase complex involved in the purines biosynthetic pathway. Catalyzes the ATP-dependent conversion of formylglycinamide ribonucleotide (FGAR) and glutamine to yield formylglycinamidine ribonucleotide (FGAM) and glutamate. The FGAM synthase complex is composed of three subunits. PurQ produces an ammonia molecule by converting glutamine to glutamate. PurL transfers the ammonia molecule to FGAR to form FGAM in an ATP-dependent manner. PurS interacts with PurQ and PurL and is thought to assist in the transfer of the ammonia molecule from PurQ to PurL.
  Evidence for the pathway: by sequence model
Step 2 of 2: Phosphoribosylformylglycinamidine cyclo-ligase, gene purM (NGR_c09330), UniProt C3M9F7, EC 6.3.3.1
  2-formamido-N(1)-(5-O-phospho-beta-D-ribosyl)acetamidine + ATP = 5-amino-1-(5-phospho-beta-D-ribosyl)imidazole + ADP + phosphate + H(+) [RHEA:23032]
  Location: Cytoplasm
  Evidence for the pathway: by sequence model

Sub-pathway: 5-amino-1-(5-phospho-D-ribosyl)imidazole-4-carboxamide from 5-amino-1-(5-phospho-D-ribosyl)imidazole-4-carboxylate
Step 1 of 2: Phosphoribosylaminoimidazole-succinocarboxamide synthase, gene purC (NGR_c16190), UniProt C3MD65, EC 6.3.2.6
  5-amino-1-(5-phospho-D-ribosyl)imidazole-4-carboxylate + L-aspartate + ATP = (2S)-2-[5-amino-1-(5-phospho-beta-D-ribosyl)imidazole-4-carboxamido]succinate + ADP + phosphate + 2 H(+) [RHEA:22628]
  Evidence for the pathway: by sequence model

Sub-pathway: 5-formamido-1-(5-phospho-D-ribosyl)imidazole-4-carboxamide from 5-amino-1-(5-phospho-D-ribosyl)imidazole-4-carboxamide (10-formyl THF route)
Step 1 of 1: Bifunctional purine biosynthesis protein PurH, gene purH (NGR_c33280), UniProt C3MAR5, EC 2.1.2.3, 3.5.4.10
  (6R)-10-formyltetrahydrofolate + 5-amino-1-(5-phospho-beta-D-ribosyl)imidazole-4-carboxamide = 5-formamido-1-(5-phospho-D-ribosyl)imidazole-4-carboxamide + (6S)-5,6,7,8-tetrahydrofolate [RHEA:22192]
  IMP + H2O = 5-formamido-1-(5-phospho-D-ribosyl)imidazole-4-carboxamide [RHEA:18445]
  Evidence for the pathway: by sequence model

Sub-pathway: IMP from 5-formamido-1-(5-phospho-D-ribosyl)imidazole-4-carboxamide
Step 1 of 1: Bifunctional purine biosynthesis protein PurH, gene purH (NGR_c33280), UniProt C3MAR5, EC 2.1.2.3, 3.5.4.10
  (6R)-10-formyltetrahydrofolate + 5-amino-1-(5-phospho-beta-D-ribosyl)imidazole-4-carboxamide = 5-formamido-1-(5-phospho-D-ribosyl)imidazole-4-carboxamide + (6S)-5,6,7,8-tetrahydrofolate [RHEA:22192]
  IMP + H2O = 5-formamido-1-(5-phospho-D-ribosyl)imidazole-4-carboxamide [RHEA:18445]
  Evidence for the pathway: by sequence model

Pathway: IMP biosynthesis via de novo pathway (purine metabolism) in Sinorhizobium fredii (strain NBRC 101917 / NGR234).
